Isohexenyl-glutaconyl-CoA (cpd00948) in ModelSEED biochemistry

formula C32H45N7O19P3S, charge -5, mass 957.0; SMILES CC(C)=CCC/C(=C\C(=O)SCCNC(=O)CCNC(=O)[C@H](O)C(C)(C)COP(=O)([O-])OP(=O)([O-])OC[C@H]1O[C@@H](n2cnc3c(N)ncnc32)[C@H](O)[C@@H]1OP(=O)([O-])[O-])CC(=O)[O-]; InChIKey BVEJAKPMABGOEE-JQQGIELXSA-I

Synonyms: 3-(4-Methylpent-3-en-1-yl)-pent-2-enedioyl-CoA; 3-(4-Methylpent-3-en-1-yl)pent-2-enedioyl-CoA; 3-(4-methylpent-3-en-1-yl)-pent-2-enedioyl-CoA; 3-(4-methylpent-3-en-1-yl)pent-2-enedioyl-CoA

KEGG C01291; MetaCyc CPD-76; ChEBI 57339

Formed in:
- 3-Hydroxy-3-(4-methylpent-3-en-1-yl)glutaryl-CoA <=> H2O + Isohexenyl-glutaconyl-CoA (rxn02496, EC 4.2.1.57)
- ATP + H2CO3 + Geranoyl-CoA <=> ADP + Phosphate + H+ + Isohexenyl-glutaconyl-CoA (rxn02497, EC 6.4.1.5)
- ATP + H2CO3 + trans-Geranyl-CoA <=> ADP + Phosphate + H+ + Isohexenyl-glutaconyl-CoA (rxn19772, EC 6.4.1.5)